Organism: Saccharomyces cerevisiae S288C
Source: Saccharomyces Genome Database

Activated targets (35):
- FUS3 (YBL016W), mitogen-activated serine/threonine-protein kinase FUS3: RNA-seq, mitotic cell cycle
- RDH54 (YBR073W), DNA-dependent ATPase RDH54: RNA-seq, mitotic cell cycle
- ICS2 (YBR157C), Ics2p: RNA-seq, mitotic cell cycle
- AMN1 (YBR158W), Amn1p: RNA-seq, mitotic cell cycle
- TOS1 (YBR162C), Tos1p: RNA-seq, mitotic cell cycle
- VBA2 (YBR293W), Vba2p: RNA-seq, mitotic cell cycle
- MHF2 (YDL160C-A), Mhf2p: RNA-seq, mitotic cell cycle
- HO (YDL227C), Hop: RNA-seq, mitotic cell cycle
- YDR034C-D, gag-pol fusion protein: RNA-seq, mitotic cell cycle
- STE5 (YDR103W), Ste5p: RNA-seq, mitotic cell cycle
- YDR170W-A, gag protein: RNA-seq, mitotic cell cycle
- STE14 (YDR410C), protein-S-isoprenylcysteine carboxyl O-methyltransferase: RNA-seq, mitotic cell cycle
- MFA1 (YDR461W), mating pheromone a: RNA-seq, mitotic cell cycle
- STE2 (YFL026W), alpha-factor pheromone receptor STE2: RNA-seq, mitotic cell cycle
- SNO3 (YFL060C), putative pyridoxal 5'-phosphate synthase: RNA-seq, mitotic cell cycle
- AGA2 (YGL032C), Aga2p: RNA-seq, mitotic cell cycle
- IME4 (YGL192W), mRNA (N6-adenosine)-methyltransferase: RNA-seq, mitotic cell cycle
- YGL193C, uncharacterized protein: RNA-seq, mitotic cell cycle
- ZRT1 (YGL255W), high-affinity Zn(2+) transporter ZRT1: RNA-seq, mitotic cell cycle
- RME1 (YGR044C), Rme1p: RNA-seq, mitotic cell cycle
- GPA1 (YHR005C), guanine nucleotide-binding protein subunit alpha: RNA-seq, mitotic cell cycle
- BAR1 (YIL015W), aspartyl protease BAR1: RNA-seq, mitotic cell cycle
- AXL2 (YIL140W), Axl2p: RNA-seq, mitotic cell cycle
- STE18 (YJR086W), Ste18p: RNA-seq, mitotic cell cycle
- STE6 (YKL209C), ATP-binding cassette a-factor transporter STE6: RNA-seq, mitotic cell cycle
- NEJ1 (YLR265C), Nej1p: RNA-seq, mitotic cell cycle
- SST2 (YLR452C), GTPase-activating protein SST2: RNA-seq, mitotic cell cycle
- SUN4 (YNL066W), putative glucosidase SUN4: RNA-seq, mitotic cell cycle
- MFA2 (YNL145W), mating pheromone a: RNA-seq, mitotic cell cycle
- DDR2 (YOL052C-A), Ddr2p: RNA-seq, mitotic cell cycle
- STE4 (YOR212W), G protein subunit beta: RNA-seq, mitotic cell cycle
- HUA2 (YOR284W), Hua2p: RNA-seq, mitotic cell cycle
- CLN2 (YPL256C), cyclin CLN2: RNA-seq, mitotic cell cycle
- YPR027C, uncharacterized protein: RNA-seq, mitotic cell cycle
- AXL1 (YPR122W), Axl1p: RNA-seq, mitotic cell cycle

Repressed targets (108):
- IMD1 (YAR073W), Nonfunctional protein with homology to IMP dehydrogenase; blocked reading frame, located close to the telomere; not expressed at detectable levels; YAR073W and YAR075W comprise a continuous reading frame in most strains of S. cerevisiae; YAR073W/YAR075W together have a paralog, IMD2, that arose from a segmental duplication: RNA-seq, mitotic cell cycle
- YAR075W: RNA-seq, mitotic cell cycle
- PRX1 (YBL064C), thioredoxin peroxidase PRX1: RNA-seq, mitotic cell cycle
- BNA4 (YBL098W), kynurenine 3-monooxygenase: RNA-seq, mitotic cell cycle
- YPC1 (YBR183W), phytoceramidase: RNA-seq, mitotic cell cycle
- YBR284W, metallo-dependent hydrolase superfamily protein: RNA-seq, mitotic cell cycle
- CHA1 (YCL064C), L-serine/L-threonine ammonia-lyase CHA1: RNA-seq, mitotic cell cycle
- YCL065W: RNA-seq, mitotic cell cycle
- HMLALPHA1 (YCL066W), transcriptional co-activator mating type protein alpha: RNA-seq, mitotic cell cycle
- HMLALPHA2 (YCL067C), homeodomain mating type protein alpha2: RNA-seq, mitotic cell cycle
- YCL068C, uncharacterized protein: RNA-seq, mitotic cell cycle
- VBA3 (YCL069W), basic amino acid transporter: RNA-seq, mitotic cell cycle
- GEX1 (YCL073C), glutathione exchanger: RNA-seq, mitotic cell cycle
- YCL074W, pseudo: RNA-seq, mitotic cell cycle
- YCL075W, pseudo: RNA-seq, mitotic cell cycle
- YCL076W: RNA-seq, mitotic cell cycle
- HMRA2 (YCR096C), homeodomain mating type protein a2: RNA-seq, mitotic cell cycle
- HMRA1 (YCR097W), Hmra1p: RNA-seq, mitotic cell cycle
- YCR097W-A: RNA-seq, mitotic cell cycle
- ADH7 (YCR105W), NADP-dependent alcohol dehydrogenase: RNA-seq, mitotic cell cycle
- DLD1 (YDL174C), D-lactate dehydrogenase: RNA-seq, mitotic cell cycle
- COS7 (YDL248W), Cos7p: RNA-seq, mitotic cell cycle
- MLG1 (YDR018C), putative acyltransferase: RNA-seq, mitotic cell cycle
- YDR042C, uncharacterized protein: RNA-seq, mitotic cell cycle
- TGL2 (YDR058C), triglyceride lipase: RNA-seq, mitotic cell cycle
- COX26 (YDR119W-A), Cox26p: RNA-seq, mitotic cell cycle
- MTH1 (YDR277C), Mth1p: RNA-seq, mitotic cell cycle
- QCR7 (YDR529C), ubiquinol--cytochrome-c reductase subunit 7: RNA-seq, mitotic cell cycle
- HSP31 (YDR533C), glutathione-independent methylglyoxalase: RNA-seq, mitotic cell cycle
- CYC7 (YEL039C), cytochrome c isoform 2: RNA-seq, mitotic cell cycle
- YER053C-A, uncharacterized protein: RNA-seq, mitotic cell cycle
- GPP2 (YER062C), glycerol-1-phosphatase GPP2: RNA-seq, mitotic cell cycle
- SER3 (YER081W), phosphoglycerate dehydrogenase SER3: RNA-seq, mitotic cell cycle
- HSP12 (YFL014W), lipid-binding protein HSP12: RNA-seq, mitotic cell cycle
- THI5 (YFL058W), 4-amino-5-hydroxymethyl-2-methylpyrimidine phosphate synthase: RNA-seq, mitotic cell cycle
- COS4 (YFL062W), Cos4p: RNA-seq, mitotic cell cycle
- YFL063W: RNA-seq, mitotic cell cycle
- MET10 (YFR030W), sulfite reductase subunit alpha: RNA-seq, mitotic cell cycle
- QCR6 (YFR033C), ubiquinol--cytochrome-c reductase subunit 6: RNA-seq, mitotic cell cycle
- YFR057W, uncharacterized protein: RNA-seq, mitotic cell cycle
- EDC1 (YGL222C), Edc1p: RNA-seq, mitotic cell cycle
- YGL258W-A, uncharacterized protein: RNA-seq, mitotic cell cycle
- YPS5 (YGL259W), Yps5p: RNA-seq, mitotic cell cycle
- YGR182C: RNA-seq, mitotic cell cycle
- QCR9 (YGR183C), ubiquinol--cytochrome-c reductase subunit 9: RNA-seq, mitotic cell cycle
- MPC3 (YGR243W), mitochondrial pyruvate carrier: RNA-seq, mitotic cell cycle
- COS8 (YHL048W), Cos8p: RNA-seq, mitotic cell cycle
- QCR10 (YHR001W-A), ubiquinol--cytochrome-c reductase subunit 10: RNA-seq, mitotic cell cycle
- COX6 (YHR051W), cytochrome c oxidase subunit VI: RNA-seq, mitotic cell cycle
- ARO9 (YHR137W), aromatic-amino-acid:2-oxoglutarate transaminase: RNA-seq, mitotic cell cycle
- IMD2 (YHR216W), IMP dehydrogenase IMD2: RNA-seq, mitotic cell cycle
- YIL014C-A, uncharacterized protein: RNA-seq, mitotic cell cycle
- YJL047C-A, uncharacterized protein: RNA-seq, mitotic cell cycle
- UBX6 (YJL048C), Ubx6p: RNA-seq, mitotic cell cycle
- NCA3 (YJL116C), SUN family protein NCA3: RNA-seq, mitotic cell cycle
- DPI8 (YJL133C-A), Dpi8p: RNA-seq, mitotic cell cycle
- QCR8 (YJL166W), ubiquinol--cytochrome-c reductase subunit 8: RNA-seq, mitotic cell cycle
- MET3 (YJR010W), sulfate adenylyltransferase: RNA-seq, mitotic cell cycle
- CYC1 (YJR048W), cytochrome c isoform 1: RNA-seq, mitotic cell cycle
- BNA2 (YJR078W), dioxygenase BNA2: RNA-seq, mitotic cell cycle
- SFC1 (YJR095W), Sfc1p: RNA-seq, mitotic cell cycle
- YJR115W, uncharacterized protein: RNA-seq, mitotic cell cycle
- MET14 (YKL001C), adenylyl-sulfate kinase: RNA-seq, mitotic cell cycle
- HAP4 (YKL109W), transcription factor HAP4: RNA-seq, mitotic cell cycle
- MCR1 (YKL150W), cytochrome-b5 reductase: RNA-seq, mitotic cell cycle
- PLN1 (YKR046C), Pln1p: RNA-seq, mitotic cell cycle
- YKR075C, uncharacterized protein: RNA-seq, mitotic cell cycle
- MMP1 (YLL061W), S-methylmethionine permease MMP1: RNA-seq, mitotic cell cycle
- REX3 (YLR107W), RNA exonuclease: RNA-seq, mitotic cell cycle
- AHP1 (YLR109W), thioredoxin peroxidase AHP1: RNA-seq, mitotic cell cycle
- HMX1 (YLR205C), Hmx1p: RNA-seq, mitotic cell cycle
- BNA5 (YLR231C), kynureninase: RNA-seq, mitotic cell cycle
- ATG39 (YLR312C), Atg39p: RNA-seq, mitotic cell cycle
- YLR460C, uncharacterized protein: RNA-seq, mitotic cell cycle
- PAU4 (YLR461W), seripauperin PAU4: RNA-seq, mitotic cell cycle
- ERG6 (YML008C), sterol 24-C-methyltransferase: RNA-seq, mitotic cell cycle
- ERG13 (YML126C), hydroxymethylglutaryl-CoA synthase: RNA-seq, mitotic cell cycle
- ADI1 (YMR009W), acireductone dioxygenase (Ni2+-requiring): RNA-seq, mitotic cell cycle
- NDE1 (YMR145C), NADH-ubiquinone reductase (H(+)-translocating) NDE1: RNA-seq, mitotic cell cycle
- CMC4 (YMR194C-B), Cmc4p: RNA-seq, mitotic cell cycle
- ICY1 (YMR195W), Icy1p: RNA-seq, mitotic cell cycle
- YMR206W, uncharacterized protein: RNA-seq, mitotic cell cycle
- ERG8 (YMR220W), phosphomevalonate kinase: RNA-seq, mitotic cell cycle
- GTO3 (YMR251W), omega-class glutathione transferase: RNA-seq, mitotic cell cycle
- COX7 (YMR256C), cytochrome c oxidase subunit VII: RNA-seq, mitotic cell cycle
- COX5A (YNL052W), cytochrome c oxidase subunit Va: RNA-seq, mitotic cell cycle
- CYB5 (YNL111C), Cyb5p: RNA-seq, mitotic cell cycle
- NSG2 (YNL156C), Nsg2p: RNA-seq, mitotic cell cycle
- COS1 (YNL336W), Cos1p: RNA-seq, mitotic cell cycle
- YNL337W: RNA-seq, mitotic cell cycle
- MVD1 (YNR043W), diphosphomevalonate decarboxylase MVD1: RNA-seq, mitotic cell cycle
- YNR064C, epoxide hydrolase: RNA-seq, mitotic cell cycle
- HPF1 (YOL155C), mannoprotein: RNA-seq, mitotic cell cycle
- AAD15 (YOL165C), putative aryl-alcohol dehydrogenase: RNA-seq, mitotic cell cycle
- RSB1 (YOR049C), phospholipid-translocating ATPase RSB1: RNA-seq, mitotic cell cycle
- CYT1 (YOR065W), ubiquinol--cytochrome-c reductase catalytic subunit CYT1: RNA-seq, mitotic cell cycle
- CRC1 (YOR100C), carnitine:acyl carnitine antiporter: RNA-seq, mitotic cell cycle
- IDH2 (YOR136W), isocitrate dehydrogenase (NAD(+)) IDH2: RNA-seq, mitotic cell cycle
- SER1 (YOR184W), O-phospho-L-serine:2-oxoglutarate transaminase: RNA-seq, mitotic cell cycle
- PUT4 (YOR348C), proline permease PUT4: RNA-seq, mitotic cell cycle
- FDH1 (YOR388C), formate dehydrogenase (NAD+): RNA-seq, mitotic cell cycle
- CAR1 (YPL111W), arginase: RNA-seq, mitotic cell cycle
- IDI1 (YPL117C), isopentenyl-diphosphate delta-isomerase IDI1: RNA-seq, mitotic cell cycle
- COA2 (YPL189C-A), Coa2p: RNA-seq, mitotic cell cycle
- PDH1 (YPR002W), putative 2-methylcitrate dehydratase: RNA-seq, mitotic cell cycle
- JID1 (YPR061C), Jid1p: RNA-seq, mitotic cell cycle
- ROX1 (YPR065W), Rox1p: RNA-seq, mitotic cell cycle
- QCR2 (YPR191W), ubiquinol--cytochrome-c reductase subunit 2: RNA-seq, mitotic cell cycle

Regulator: SIR3
Regulator gene: YLR442C, chromatin-silencing protein SIR3
